MIR2113 (Homo sapiens): relations recorded in Comparative Toxicogenomics Database

MIR2113 is affected by Lactic Acid [PMID 30851411].